molybdopterin biosynthetic protein A2 molybdenum cofactor biosynthetic protein A (moaA2, PA1505)

Organism: Pseudomonas aeruginosa PAO1
Location: Cytoplasmic
General function: cofactor biosynthetic process, Mo-molybdopterin cofactor biosynthetic process
Specific function: metal ion binding, 4 iron, 4 sulfur cluster binding, catalytic activity, iron-sulfur cluster binding